A biochemical reaction

## Equation
D-Galactosyl-N-acetyl-D-galactosaminyl-(N-acetylneuraminyl)-D-galactosyl-D-glucosylceramide + H2O <=> N-Acetyl-D-galactosaminyl-(N-acetylneuraminyl)-D-galactosyl-D-glucosylceramide + D-Galactose

## Compounds
  H2O (C00001, H2O)
  D-Galactose (C00124, C6H12O6)
  N-Acetyl-D-galactosaminyl-(N-acetylneuraminyl)-D-galactosyl-D-glucosylceramide (C04884, C50H86N3O26R)
  D-Galactosyl-N-acetyl-D-galactosaminyl-(N-acetylneuraminyl)-D-galactosyl-D-glucosylceramide (C04911, C56H96N3O31R)

## Substrate-product pairs
  D-Galactose / D-Galactosyl-N-acetyl-D-galactosaminyl-(N-acetylneuraminyl)-D-galactosyl-D-glucosylceramide (RC00049)
  N-Acetyl-D-galactosaminyl-(N-acetylneuraminyl)-D-galactosyl-D-glucosylceramide / D-Galactosyl-N-acetyl-D-galactosaminyl-(N-acetylneuraminyl)-D-galactosyl-D-glucosylceramide (RC00049)

## Pathways
  Sphingolipid metabolism (map00600)
  Metabolic pathways (map01100)

This reaction is D-galactosyl-N-acetyl-D-galactosaminyl-(N-acetylneuraminyl)-D- galactosyl-D-glucosylceramide galactohydrolase.
KEGG reaction R04633

## Enzymes
  beta-galactosidase (EC 3.2.1.23)

## Orthologs
  beta-galactosidase (GLB1, ELNR1, K12309): human GLB1; Arabidopsis BGAL17, BGAL2

## Comment
  Same as: R06010

## Cross-references
  RHEA: 48051
